cathepsin
Organism: Homo sapiens
Source: OmniPath, functional category of intercellular communication
Parent category: secreted peptidase

Members (5):
CTSD, CTSG, CTSK, CTSL, CTSS